Pathway figure: Pantothenate biosynthetic pathway in C
Paper: Rational Design of a Corynebacterium glutamicum Pantothenate Production Strain and Its Characterization by Metabolic Flux Analysis and Genome-Wide Transcriptional Profiling. Andrea T. Hüser, et al. Appl Environ Microbiol. 2005 Jun;71(6):3255-3268. PMC1151861, F1

Caption: Pantothenate biosynthetic pathway in C. glutamicum ATCC 13032 and its integration into the synthesis of branched-chain amino acids. The genes and enzymes involved in the biosynthetic steps are indicated. Abbreviations: TDH, threonine dehydratase; AHAS, acetohydroxy acid synthase; AHAIR, acetohydroxy acid isomeroreductase; DHAD, dihydroxy acid dehydratase; BCAT, branched-chain amino acid transaminase; KPHMT, ketopantoate hydroxymethyltransferase; PS, pantothenate synthetase; PK, pantothenate kinase; ADC, aspartate-α-decarboxylase; IPMS, isopropylmalate synthase.
